Curated chemical-gene interactions, Comparative Toxicogenomics Database
Organism: Macaca radiata

The compound results in decreased activity of protein:
- CAT, G6PD, GGT1, GSR (PMID 15980013)

Compound: chromium hexavalent ion (MeSH C074702)
